# The HIV Viral Protein R (Vpr) Family (TC 1.A.42)

Transporter Classification Database family. Class 1: Channels/Pores; subclass 1.A: α-Type Channels. 5 transport systems.

1.A.42.1.1  Vpr of HIV of 96 aas and one C-terminal TMS. Vpr forms a cation-selective ion channel within the plasma membrane. The C-terminal helix (residues 56-77) effectively forms the transmembrane region, while the N-terminal helix exhibited an amphipathic nature by associating horizontally with a single leaflet (Majumder et al. 2024). Various oligomeric states (ranging from tetramer to heptamer) were considered to form the Vpr ion channel, and a pentamer was favored.
Example: Vpr of HIV type 1 virus [Virus]
Substrates: cation, inorganic cation
Protein: vpr (P12520) - Protein Vpr - Human immunodeficiency virus type 1 group M subtype B (isolate NY5) (HIV-1) - 1 TMS - Virion
Structures: 1BDE, 1DSJ, 1DSK, 1KZS, 1KZT, 1KZV, 5JK7
PMIDs: 8552585, 8921884, 9851370, 12084067
Pfam: PF00522

1.A.42.1.2  Vpr of 119 aas and 1 putative TMS
Example: Vpr of Simian immunodeficiency virus (SIV)
Protein: V5R7J1 - Vpr - Simian immunodeficiency virus (SIV)

1.A.42.1.3  Protein Vpr of 101 aas.
Example: Vpr of Simian immunodeficiency virus (SIV-sm) (Simian immunodeficiency virus sooty mangabey monkey)
Protein: vpr (P19509) - Protein Vpr - Simian immunodeficiency virus (isolate PBj14/BCL-3) (SIV-sm) (Simian immunodeficiency virus sooty mangabey monkey) - Virion

1.A.42.1.4  Vpr protein of 116 aas
Example: Vpr of simian immunodeficiency virus
Protein: AJA39856.1 - vpx protein - Simian immunodeficiency virus

1.A.42.1.5  Vpr of 138 aas
Example: Vpr of simian immunodeficiency virus
Protein: ADO34202.1 - vpr protein - Simian immunodeficiency virus - agm.Sab92018